A KEGG ortholog group

Pathways
DNA replication (map03030)
Homologous recombination (map03440)
Cell cycle (map04110)
Cell cycle - yeast (map04111)
Meiosis - yeast (map04113)

Diseases
Meier-Gorlin syndrome (H01889)

Functional classification
KEGG Orthology (KO) > Brite Hierarchies > Protein families: genetic information processing > DNA replication proteins
KEGG Orthology (KO) > Brite Hierarchies > Protein families: genetic information processing > Chromosome and associated proteins
Enzymes > 5. Isomerases > 5.6  Isomerases altering macromolecular conformation > 5.6.2  Enzymes altering nucleic acid conformation > 5.6.2.3  DNA 5'-3' helicase
DNA replication proteins > Eukaryotic type > DNA Replication Initiation Factors > pre-RC (pre-replication complex)
Chromosome and associated proteins > Eukaryotic type > Centrosome formation proteins > Centrosome duplication proteins > Other centrosome duplication proteins

This ortholog is DNA replication licensing factor MCM5.
KEGG ortholog K02209
Symbol: MCM5, CDC46
EC: 5.6.2.3

Genes in model organisms
Homo sapiens (human): MCM5
Mus musculus (house mouse): Mcm5
Drosophila melanogaster (fruit fly): Mcm5
Caenorhabditis elegans (nematode): mcm-5
Saccharomyces cerevisiae (budding yeast): MCM5
Arabidopsis thaliana (thale cress): MCM5
Rattus norvegicus (rat): Mcm5
Danio rerio (zebrafish): mcm5
Schizosaccharomyces pombe (fission yeast): mcm5
Oryza sativa japonica (Japanese rice): MCM5

Cross-references
COG: COG1241
GO: 0042555

References
Ferguson RL and Maller JL. Cyclin E-dependent localization of MCM5 regulates centrosome duplication. J Cell Sci 121:3224-32 (2008) doi:10.1242/jcs.034702
Ferguson RL et al. The cyclin A centrosomal localization sequence recruits MCM5 and Orc1 to regulate centrosome reduplication. J Cell Sci 123:2743-9 (2010) doi:10.1242/jcs.073098
